MNXR167143: reaction in the MetaNetX namespace

Reaction: a 1-O-(1Z-alkenyl)-2-acyl-sn-glycero-3-phosphocholine + ethanolamine = a 1-O-(1Z-alkenyl)-2-acyl-sn-glycero-3-phosphoethanolamine + choline
Mass and charge balanced.

The same reaction in each source database:
- Rhea 36191: a 1-O-(1Z-alkenyl)-2-acyl-sn-glycero-3-phosphoethanolamine + choline = a 1-O-(1Z-alkenyl)-2-acyl-sn-glycero-3-phosphocholine + ethanolamine
